A drug

[Properties]
Formula: C9H16N2O2
Exact mass: 184.1212
Mol weight: 184.24

[Efficacy]
Sedative-hypnotic

This drug is Allylisopropylacetylurea.
KEGG drug D03975
Also called: Apronal; Apronalide

[Classification]
Anatomical Therapeutic Chemical (ATC) classification > N NERVOUS SYSTEM > N05 PSYCHOLEPTICS > N05C HYPNOTICS AND SEDATIVES > N05CM Other hypnotics and sedatives > N05CM12 Apronal
Risk category of Japanese OTC drugs > Designated second-class OTC drugs > Inorganic and organic chemicals > Allylisopropylacetylurea
Risk category of Japanese OTC drugs > Second-class OTC drugs > Inorganic and organic chemicals > Allylisopropylacetylurea

[Comment]
Component of SG (TN), Saridon (TN)
ATC code: N05CM12
Product (mixture): D03976<JP>

[Cross-references]
CAS: 528-92-7
PubChem: 47205960
LigandBox: D03975
J-GLOBAL: J9.435H
